A drug

[Properties]
* Formula: C43H67N11O12S2
* Exact mass: 993.4412
* Mol weight: 994.19

[Efficacy]
* Tocolytic, Oxytocin receptor antagonist

[Targets]
* OXTR

[Pathways of the targets]
* Calcium signaling pathway (hsa04020)
* Neuroactive ligand-receptor interaction (hsa04080)

The drug described above: Atosiban (USAN/INN)
KEGG drug D03008

[Classification]
* Anatomical Therapeutic Chemical (ATC) classification > G GENITO URINARY SYSTEM AND SEX HORMONES > G02 OTHER GYNECOLOGICALS > G02C OTHER GYNECOLOGICALS > G02CX Other gynecologicals > G02CX01 Atosiban
* Target-based classification of drugs > G Protein-coupled receptors > Rhodopsin family > Oxytocin > OXTR

[Comment]
* ATC code: G02CX01
* Chemical structure group: DG02835

[Cross-references]
* CAS: 90779-69-4
* PubChem: 17397164
* LigandBox: D03008
* NIKKAJI: J472.245K
